Organism: Homo sapiens
Source: DEPOD

Protein substrates and sites (1):
- GCK (glucokinase): (in vitro); PMID 10913113

Phosphatase: DUSP12 (dual specificity phosphatase 12)
